Alpha-D-ribose 1-methylphosphonate 5-triphosphate synthase subunit PhnL (phnL, b4096, UniProt P16679)

Organism: Escherichia coli K-12 MG1655
EC: 2.7.8.37
General function: organic phosphonate catabolic process
Specific function: Together with PhnG, PhnH and PhnI is required for the transfer of the ribose triphosphate moiety from ATP to methyl phosphonate.

Pathways:
methylphosphonate degradation I (PW002065); Phosphonate and phosphinate metabolism (ec00440)

Metabolites:
Adenine; Adenosine triphosphate; alpha-D-Ribose 1-methylphosphonate 5-triphosphate; Methylphosphonate

Gene Ontology:
Function: ATP binding; ATPase activity; organic phosphonate catabolic process; transferase activity